Reaction: Technetium(VII) [side 1] = Technetium(VII) [side 2]
Mass and charge balanced. Transport between compartments.
Compounds:
- Technetium(VII) (MNXM147612; biggM:tc7)

The same reaction in each source database:
- BiGG: Technetium(VII) [model boundary] = Technetium(VII) [extracellular]

Names: Technetium(VII) exchange

Source identifiers: BiGG EX_tc7_e
MetaNetX MNXR143076
